Reaction: diphosphate (MNXM11) + O-[2'-(5-phosphoribosyl)-3'-dephospho-CoA]-L-serine residue (MNXM728735) = [an apo malonate decarboxylase acyl-carrier protein] (MNXM16120) + 2'-(5''-triphospho-alpha-D-ribosyl)-3'-dephospho-CoA (MNXM733374)
Mass and charge balanced.
Compounds:
- diphosphate (MNXM11; chebi:33019), HO7P2, charge -3, SMILES [H]OP(=O)([O-])OP(=O)([O-])[O-]
- O-[2'-(5-phosphoribosyl)-3'-dephospho-CoA]-L-serine residue (MNXM728735; chebi:82683), C29H44N8O21P3S*2, charge -3, SMILES [*]N[C@@H](COP(=O)([O-])OC[C@H]1O[C@H](O[C@@H]2[C@H](O)[C@@H](COP(=O)([O-])OP(=O)([O-])OCC(C)(C)[C@@H](O)C(=O)NCCC(=O)NCCS)O[C@H]2N2C=NC3=C2N=CN=C3N)[C@H](O)[C@@H]1O)C([*])=O
- [an apo malonate decarboxylase acyl-carrier protein] (MNXM16120; metacycM:apo-malonate-decarboxylases), C3H5NO2*2, charge 0, SMILES [*]N[C@@H](CO)C([*])=O
- 2'-(5''-triphospho-alpha-D-ribosyl)-3'-dephospho-CoA (MNXM733374; chebi:61378), C26H40N7O26P5S, charge -6, SMILES CC(C)(COP(=O)([O-])OP(=O)([O-])OC[C@H]1O[C@@H](N2C=NC3=C2N=CN=C3N)[C@H](O[C@H]2O[C@H](COP(=O)([O-])OP(=O)([O-])OP(=O)([O-])[O-])[C@@H](O)[C@H]2O)[C@@H]1O)[C@@H](O)C(=O)NCCC(=O)NCCS

The same reaction in each source database:
- MetaCyc: 2'-(5''-triphospho-alpha-D-ribosyl)-3'-dephospho-CoA + [an apo malonate decarboxylase acyl-carrier protein] => [a holo malonate decarboxylase acyl-carrier-protein] + diphosphate

Names: malonate decarboxylase holo-[acyl-carrier protein] synthase
EC numbers: 2.7.7.66 (malonate decarboxylase holo-[acyl-carrier protein] synthase)
Source identifiers: MetaCyc RXN-9101
MetaNetX MNXR122644
